Organism: Homo sapiens
Source: HGNC, functional category of intercellular communication
Parent category: secreted enzyme

Members (11):
- RNASE1, RNASE10, RNASE11, RNASE12, RNASE13, RNASE3, RNASE4, RNASE6, RNASE7, RNASE8, RNASE9

Category: ribonuclease